MNXR201684: reaction in the MetaNetX namespace

Reaction: glutarate [side 1] + estrone 3-sulfate [side 2] = glutarate [side 2] + estrone 3-sulfate [side 1]
Mass and charge balanced. Transport between compartments.
Compounds:
- glutarate (MNXM1021; chebi:30921), C5H6O4, charge -2, SMILES O=C([O-])CCCC(=O)[O-]
- estrone 3-sulfate (MNXM727399; chebi:60050), C18H21O5S, charge -1, SMILES C[C@]12CC[C@@H]3C4=C(C=C(OS(=O)(=O)[O-])C=C4)CC[C@H]3[C@@H]1CCC2=O

The same reaction in each source database:
- Rhea 72151: estrone 3-sulfate(out) + glutarate(in) = estrone 3-sulfate(in) + glutarate(out)
